Relations of Homo sapiens ZFP64 in PhosphoSitePlus, through Pathway Commons

ZFP64 has its phosphorylation controlled by PRKCA [PMID 35219791].